Reaction: GDP-fucose synthase (MNXM1099748) + GDP (MNXM1103285) = Enzyme-ligand complex (MNXM162296)
Not balanced or not checked.
Compounds:
- GDP-fucose synthase (MNXM1099748; sabiorkM:30240)
- GDP (MNXM1103285; chebi:58189), C10H12N5O11P2, charge -3, SMILES NC1=NC2=C(N=CN2[C@@H]2O[C@H](COP(=O)([O-])OP(=O)([O-])[O-])[C@@H](O)[C@H]2O)C(=O)N1
- Enzyme-ligand complex (MNXM162296; sabiorkM:29030)

The same reaction in each source database:
- SABIO-RK: GDP + GDP-fucose synthase = Enzyme-ligand complex

Names: GDP-L-fucose synthase
EC numbers: 1.1.1.271 (GDP-L-fucose synthase)
Source identifiers: SABIO-RK 14433
MetaNetX MNXR172297
